Glycolytic phenotype cancer cell may be treated by DCA
Biophysical Insights into Cancer Transformation and Treatment. Jiří Pokorný, et al. ScientificWorldJournal. 2013;2013:195028. PMC3693169, F2

Glycolytic phenotype cancer cell may be treated by DCA (up to now the only known drug capable of restoring normal function of cancer cells). (a) The pyruvate pathway into the mitochondrial matrix space is blocked. PDH (pyruvate dehydrogenase) enzymes in the mitochondrial matrix (the grey area) phosphorylated by kinase PDK are dysfunctional, and pyruvate is not transferred to be broken down into the two-carbon acetyl groups on acetyl CoA (Coenzyme A). (b) DCA inhibits activity of PDK. Function of PDH enzymes is restored, and the pyruvate pathway in mitochondria is open (after []). The cell needs sufficient amount of oxygen for normal function.
